MNXR176574: lipoate-protein ligase

Reaction: Apo-GcvH + (R)-lipoyl-5'-AMP = AMP + a [glycine-cleavage complex H protein] N6-[(R)-lipoyl]-L-lysine
Not balanced or not checked.
Compounds:
- Apo-GcvH (MNXM491550; seedM:cpd22380)
- (R)-lipoyl-5'-AMP (MNXM732889; chebi:83091), C18H25N5O8PS2, charge -1, SMILES NC1=NC=NC2=C1N=CN2[C@@H]1O[C@H](COP(=O)([O-])OC(=O)CCCC[C@@H]2CCSS2)[C@@H](O)[C@H]1O
- AMP (MNXM728294; chebi:456215), C10H12N5O7P, charge -2, SMILES NC1=NC=NC2=C1N=CN2[C@@H]1O[C@H](COP(=O)([O-])[O-])[C@@H](O)[C@H]1O
- a [glycine-cleavage complex H protein] N6-[(R)-lipoyl]-L-lysine (MNXM7712; metacycM:PROTEIN-LIPOYLLYSINE), C14H24N2O2S2*2, charge 0, SMILES [*]N[C@@H](CCCCNC(=O)CCCC[C@H]1CCSS1)C([*])=O
EC numbers: 2.7.7.63 (Transferred entry: 6.3.1.20)

The same reaction in each source database:
- ModelSEED rxn23337 (lipoate-protein ligase; RXN-13039.c): Lipoyl-AMP + Apo-GcvH = AMP + PROTEIN-LIPOYLLYSINE
